Caption: Mechanistic pathway linking gut dysbiosis to atrial fibrillation. Gut dysbiosis leads to increased levels of proarrhythmic metabolites (TMAO, LPS, indoxyl sulfate), which activate the NLRP3 inflammasome and stimulate proinflammatory cytokines (IL-1β, IL-6, TNF-α). These mediators promote structural remodeling via atrial fibrosis and electrical remodeling via connexin downregulation and RyR2 phosphorylation, together enhancing susceptibility to atrial fibrillation. α-SMA = alpha smooth muscle actin; IL-1β = interleukin-1β; IL-6 = interleukin-6; RyR2 = ryanodine receptor 2; TMAO = trimethylamine N-oxide; TNF-α = tumor necrosis factor α
Paper: The gut–heart axis in atrial fibrillation: Pathophysiology, evidence, and therapeutic potential. Ameer Awashra, et al. Heart Rhythm O2. 2026 Mar;7(3). PMC13031028, F2
Pathway figure: Mechanistic pathway linking gut dysbiosis to atrial fibrillation
